A KEGG ortholog group

[Pathways]
  Signaling pathways regulating pluripotency of stem cells (map04550)

[Functional classification]
  KEGG Orthology (KO) > Brite Hierarchies > Protein families: genetic information processing > Transcription factors
  Transcription factors > Eukaryotic type > Helix-turn-helix > Homeo domain LIM

This ortholog is LIM homeobox protein 5.
KEGG ortholog K18493
Symbol: LHX5

[Genes in model organisms]
  Homo sapiens (human): LHX5
  Mus musculus (house mouse): Lhx5
  Rattus norvegicus (rat): Lhx5
  Danio rerio (zebrafish): lhx5

[References]
  Inoue J et al. The expression of LIM-homeobox genes, Lhx1 and Lhx5, in the forebrain is essential for neural retina differentiation. Dev Growth Differ 55:668-75 (2013) doi:10.1111/dgd.12074
